Equation: 3-(cis-5,6-dihydroxycyclohexa-1,3-dien-1-yl)propanoate + NAD(+) = 3-(2,3-dihydroxyphenyl)propanoate + NADH + H(+)
Left side:
- 3-(cis-5,6-dihydroxycyclohexa-1,3-dien-1-yl)propanoate [3-(cis-5,6-dihydroxycyclohexa-1,3-dienyl)propanoate]: CHEBI:60087; formula C9H11O4, charge -1; SMILES O=C([O-])CCC1=CC=C[C@@H](O)[C@H]1O
- NAD(+) [NAD(1−)]: CHEBI:57540; formula C21H26N7O14P2, charge -1; SMILES NC(=O)c1ccc[n+]([C@@H]2O[C@H](COP(=O)([O-])OP(=O)([O-])OC[C@H]3O[C@@H](n4cnc5c(N)ncnc54)[C@H](O)[C@@H]3O)[C@@H](O)[C@H]2O)c1
Right side:
- 3-(2,3-dihydroxyphenyl)propanoate: CHEBI:46951; formula C9H9O4, charge -1; SMILES O=C([O-])CCc1cccc(O)c1O
- NADH [NADH(2−)]: CHEBI:57945; formula C21H27N7O14P2, charge -2; SMILES NC(=O)C1=CN([C@@H]2O[C@H](COP(=O)([O-])OP(=O)([O-])OC[C@H]3O[C@@H](n4cnc5c(N)ncnc54)[C@H](O)[C@@H]3O)[C@@H](O)[C@H]2O)C=CC1
- H(+) [hydron]: CHEBI:15378; formula H, charge 1; SMILES [H+]
Reaction SMILES (left to right): O=C([O-])CCC1=CC=C[C@@H](O)[C@H]1O.NC(=O)C1=CC=C[N+]([C@@H]2O[C@H](COP(=O)([O-])OP(=O)([O-])OC[C@H]3O[C@@H](N4C=NC5=C4N=CN=C5N)[C@H](O)[C@@H]3O)[C@@H](O)[C@H]2O)=C1>>O=C([O-])CCC1=C(O)C(O)=CC=C1.NC(=O)C1=CN([C@@H]2O[C@H](COP(=O)([O-])OP(=O)([O-])OC[C@H]3O[C@@H](N4C=NC5=C4N=CN=C5N)[C@H](O)[C@@H]3O)[C@@H](O)[C@H]2O)C=CC1.[H+]
Status: approved, chemically balanced.

Enzymes curated in Swiss-Prot (20 proteins, 20 organisms):
- Escherichia coli: hcaB (P0CI32; experimental; PMID:9603882)
- Escherichia coli (strain K12): hcaB (P0CI31; experimental; PMID:9603882)
- Escherichia coli (strain 55989 / EAEC): hcaB (B7LDD3; by sequence model)
- Escherichia coli (strain ATCC 8739 / DSM 1576 / NBRC 3972 / NCIMB 8545 / WDCM 00012 / Crooks): hcaB (B1IVT6; by sequence model)
- Escherichia coli (strain K12 / DH10B): hcaB (B1XB16; by sequence model)
- Escherichia coli (strain K12 / MC4100 / BW2952): hcaB (C4ZXB6; by sequence model)
- Escherichia coli (strain SE11): hcaB (B6I5B4; by sequence model)
- Escherichia coli (strain SMS-3-5 / SECEC): hcaB (B1LNJ7; by sequence model)
- Escherichia coli O139:H28 (strain E24377A / ETEC): hcaB (A7ZPY4; by sequence model)
- Escherichia coli O157:H7: hcaB (Q8XA72; by sequence model)
- Escherichia coli O157:H7 (strain EC4115 / EHEC): hcaB (B5Z114; by sequence model)
- Escherichia coli O17:K52:H18 (strain UMN026 / ExPEC): hcaB (B7N6C8; by sequence model)
- Escherichia coli O7:K1 (strain IAI39 / ExPEC): hcaB (B7NRJ0; by sequence model)
- Escherichia coli O8 (strain IAI1): hcaB (B7M7P4; by sequence model)
- Escherichia coli O9:H4 (strain HS): hcaB (A8A347; by sequence model)
- Photorhabdus laumondii subsp. laumondii (strain DSM 15139 / CIP 105565 / TT01) (Photorhabdus luminescens subsp. laumondii): hcaB (Q7N4V7; by sequence model)
- Shigella boydii serotype 4 (strain Sb227): hcaB (Q31XU9; by sequence model)
- Shigella flexneri: hcaB (Q83QJ8; by sequence model)
- Shigella flexneri serotype 5b (strain 8401): hcaB (Q0T1X8; by sequence model)
- Shigella sonnei (strain Ss046): hcaB (Q3YZ12; by sequence model)

Literature: PMID:9603882

Enzyme classification: EC 1.3.1.87, 3-(cis-5,6-dihydroxycyclohexa-1,3-dien-1-yl)propanoate dehydrogenase
Gene Ontology function: GO:0018498 2,3-dihydroxy-2,3-dihydro-phenylpropionate dehydrogenase activity
Cross-references: EcoCyc PHENPRODIOLDEHYDROG-RXN; MetaCyc PHENPRODIOLDEHYDROG-RXN; KEGG R06784
Rhea entry RHEA:25062.
